Negative feedback regulation of JAK STAT pathway by (cytokine receptor degradation signaling) ( JAK-STAT pathway and regulation pathway Diagram )

Organism: Homo sapiens
Source: INOH (Pathway Commons 12) IEV_0002223

Evidence (PubMed): 15541651

Child pathways:
- Cytokine receptor degradation signaling ( JAK-STAT pathway and regulation pathway Diagram )

Members (sub-pathways included) (40): CNTFR, CSF2RA, CSF2RB, CSF3R, CXCR1, CXCR2, EPOR, GHR, IFNAR1, IFNAR2, IFNGR1, IFNGR2, IL10RA, IL10RB, IL12RB1, IL12RB2, IL13RA1, IL13RA2, IL15RA, IL17RA, IL18R1, IL1R1, IL1R2, IL1RAP, IL2RA, IL2RB, IL2RG, IL3RA, IL4R, IL5RA, IL6R, IL6ST, IL7R, IL9R, LEPR, LIFR, MPL, OSMR, PRLR, SOCS3
Drosophila melanogaster genes: dome